# lycopene cyclase CruP
KEGG ortholog K14606
Symbol: cruP
EC: 5.5.1.19

Reactions catalysed:
gamma-Carotene <=> beta-Carotene (R03824)
Lycopene <=> gamma-Carotene (R05341)

Pathways:
Carotenoid biosynthesis (map00906)
Metabolic pathways (map01100)
Biosynthesis of secondary metabolites (map01110)

Modules:
Zeaxanthin biosynthesis, lycopene => beta-carotene => zeaxanthin (M01045)

Functional classification:
Enzymes > 5. Isomerases > 5.5  Intramolecular lyases > 5.5.1  Intramolecular lyases (only sub-subclass identified to date) > 5.5.1.19  lycopene beta-cyclase

Genes in model organisms:
Synechocystis sp. PCC 6803: sll0659

References:
Maresca JA et al. Identification of a fourth family of lycopene cyclases in photosynthetic bacteria. Proc Natl Acad Sci U S A 104:11784-9 (2007) PMID:17606904
